ME2 (malic enzyme 2, NAD(+)-dependent, mitochondrial)
Signalling relations curated in SPIKE. Organism: Homo sapiens.

Interacts with: USP15 (Y2H) [PMID 17145710]; RAB11A (Y2H) [PMID 17145710]; WNK1 (Y2H) [PMID 17145710]; ATIC (Y2H) [PMID 17145710]